Type: protein
Organism: Homo sapiens

Curated causal relations that act on it:
PDPK1 (3-phosphoinositide-dependent protein kinase 1) up-regulates the activity of [this protein] by phosphorylation at Ser416 (SSAFLGFsYAPEDDD), Thr193 (EPEDTTStFCGTPEY).
  Evidence (PMID 10548550): [this protein] and SGK3 are activated in vitro by PDK1, albeit more slowly than SGK1, and their activation is accompanied by the phosphorylation of Thr(193) and Thr(253) respectively. The PDK1-catalysed phosphorylation and activation of [this protein] and SGK3, like SGK1, is greatly potentiated by mutating Ser(356) and Ser(419) respectively to Asp, these residues being equivalent to the C-terminal phosphorylation site of PKB.

PDPK1 (3-phosphoinositide-dependent protein kinase 1) up-regulates [this protein] by phosphorylation.
  Evidence (PMID 15209375; Homo sapiens): One of the most studiedevents controlled by ptdins(3,4,5)p3, comprises the activation of aof agc family protein kinases, including isoforms of protein kinase b (pkb)/akt, p70 ribosomal s6 kinase (s6k), serum- and glucocorticoid-induced protein kinase (sgk) and protein kinase c (pkc), which play crucial roles in regulating physiological processes relevant to metabolism, growth, proliferation and survival. Here, we review recent biochemical, genetic and structural studies on the 3-phosphoinositide-dependent protein kinase-1 (pdk1), which phosphorylates and activates the agc kinase members regulated by pi 3-kinase. We also discuss whether inhibitors of pdk1 might have chemotherapeutic potential in the treatment of cancers in which the pdk1-regulated agc kinases are constitutively activated.

2-cyclopentyl-4-(5-phenyl-1H-pyrrolo[2,3-b]pyridin-3-yl)benzoic acid (chemical) down-regulates the activity of [this protein] by chemical inhibition.
  Evidence (PMID 18794135; in vitro): GSK650394 quantitatively inhibits the activity of SGK1 and [this protein] in a scintillation proximity assay.

Regulated entity: SGK2
Identifier: Q9HBY8
Protein name: Serine/threonine-protein kinase Sgk2